Caption: Schematic diagram of the DAPK signal transduction pathways in suppression of HCV replication by peg-IFN-α. Our results demonstrate that DAPK is one of the important regulators mediating the antiviral activity of peg-IFN-α. During the antiviral response, DAPK can function in parallel to suppress HCV replication through activation of mTOR/PAK-1 and phosphorylation of eIF2α. Additionally, peg-IFN-α induces several signaling pathways for suppression of HCV replication, including PKR, p56, and p53 that are independent of DAPK activation. We propose that the antiviral response of peg-IFN-α against HCV is by promoting the DAPK-dependent and -independent pathway.
Paper: Pegylated IFN-α suppresses hepatitis C virus by promoting the DAPK-mTOR pathway. Wei-Liang Liu, et al. Proc Natl Acad Sci U S A. 2016 Dec 20;113(51):14799-14804. PMC5187687, Fig. 7
Pathway figure: Schematic diagram of the DAPK signal transduction pathways in suppression of HCV replication by peg-IFNA
